a purine nucleobase (cpd39801) in ModelSEED biochemistry

formula C5H4N4R2, charge 1; SMILES *C1=[NH+]C(=*)c2[nH]cnc2N1

Synonyms: purine bases; purine nucleobase; purine nucleobases

ChEBI 26386

Formed in:
- Phosphate + a purine D-ribonucleoside <=> Ribose 1-phosphate + a purine nucleobase (rxn49306)
- H2O + a purine D-ribonucleoside <=> D-Ribose + a purine nucleobase (rxn49538)
- Phosphate + a purine 2'-deoxy-D-ribonucleoside <=> deoxyribose-1-phosphate + a purine nucleobase (rxn50507)
- H2O + a purine 2'-deoxyribonucleoside 5'-phosphate <=> deoxyribose-5-phosphate + a purine nucleobase (rxn53082)